Caption: Systemic signaling of low external Pi for the onset of P-deficiency status. This model describes a causal relationship between photosynthetic C assimilation/partitioning and the onset of a systemic P-deficiency status under low external Pi. In this model, two types of phloem-mobile molecules (miR399 and sucrose) are both required for shoot-to-root communication to initiate P deficiency responses in roots. Under low external Pi, both the biogenesis of miR399 and the accumulation of sucrose require photosynthesis in shoots. After being transported to roots, shoot-derived miR399 and sucrose act as systemic signals to initiate a series of changes, such as a higher level of root miR399 and the subsequently enhanced Pi uptake by repressing target gene PHO2. Furthermore, sucrose also stimulates lateral root development, a hallmark feature of root architecture in P-deficient plants. This signaling pathway could be disrupted by any one, or a combination, of the three limiting steps: drastically reduced photosynthesis (e.g., by extended dark treatment), impaired phloem uploading of sucrose (e.g., in the pho3 mutant), and/or blocking of phloem transport (e.g., by stem-girdling). Therefore, low external Pi to roots is not sufficient for plants to initiate systemic P-deficiency responses in that low external Pi is superseded by C limitation.
Paper: Crucial roles of sucrose and microRNA399 in systemic signaling of P deficiency. Junqi Liu, et al. Plant Signal Behav. 2010 Dec;5(12):1556-1560. PMC3115102, F1
Pathway figure: Systemic signaling of low external Pi for the onset of P-deficiency status
